OSR1 (Homo sapiens): relations recorded in Comparative Toxicogenomics Database
Pathway Commons computed the links between genes from records about chemicals. Many just mean that two genes share a chemical or a treatment in the cited papers.

OSR1 has its expression controlled by NOG [PMID 27188386]; TGFB1 [PMID 30165855].
OSR1 is affected by 17beta-estradiol [PMID 30165855]; Aflatoxin B2 alpha [PMID 30157460]; Arsenic [PMID 21291286]; CGP 52608 [PMID 28238834]; N(alpha)-methyl-L-tryptophan [PMID 31054353]; Resveratrol [PMID 23557933]; acetylsalicylic acid [PMID 15928584]; aflatoxin B1 [PMID 20106945, 22100608, 27153756, 30157460]; benzo[a]pyrene [PMID 27901495, 32234424]; benzo[a]pyrene diol epoxide I [PMID 20382639]; benzo[e]pyrene [PMID 30157460]; butan-1-ol [PMID 29432896]; cisplatin [PMID 27392435]; cytarabine [PMID 21198554]; dorsomorphin [PMID 27188386]; doxorubicin [PMID 29803840]; ethanol [PMID 29432896]; iron dichloride [PMID 35984750]; methapyrilene [PMID 30157460]; methotrexate [PMID 24449571]; nickel atom [PMID 25583101]; phenylmercury acetate [PMID 26272509, 27188386]; silicon dioxide [PMID 25895662]; sodium arsenite [PMID 22714537, 23137061]; sunitinib [PMID 31533062].
OSR1 is affected by temozolomide [PMID 31758290]; triclosan [PMID 30510588]; urethane [PMID 28818685].
OSR1 is in a complex with RORA.